# Alphanodavirus RNA-directed RNA polymerase
KEGG ortholog K26395
Symbol: RdRp
EC: 2.7.7.48
